Candidate Homo sapiens genes, from OCR of the figure and alias matching: TUBB3, AP4B1, BHLHE23, COX8A, CPOX, COX5A, COX5B, COX6C, COX7C, COX4I1, COX4I2, COX6A1, COX6A2, COX6B1, COX6B2, COX7A1, COX7A2, COX7B, COX7B2, COX8C, IL6, HMOX1, NOS1, NOS2, NOS3

Caption: (A) Schematic organization of metabolic pathways for plasma metabolites and immune cells after 1-hour ethyl pyruvate (EP) administration. We applied color coding to the text based on the Log2 fold changes of metabolites, with significant changes (p-value < 0.05) highlighted in bold and marked with an asterisk (*). IL-6, HO-1, and glucose levels are shown based on qPCR and blood chemistry results (see Fig. 6). Substances shown in black text represent metabolites that were not detected by MS. (B) The relative intensity changes of metabolites involved in the significant metabolic pathways (phenylalanine biosynthesis, arginine biosynthesis, and steroid hormone biosynthesis) are described separately. Changes in plasma metabolites related to the lipid metabolic pathway are described in detail in Fig. 5A
Paper: Identification of altered blood metabolic pathways in equines following ethyl pyruvate administration using non-targeted metabolomics. Young Beom Kwak, et al. Sci Rep. 2024;14(NA). PMC11557697, F4
Pathway figure: Schematic organization of metabolic pathways for plasma metabolites and immune cells after 1-hour ethyl pyruvate (EP) administration
